endothelin-3
KEGG ortholog K05227
Symbol: EDN3

Pathways
- cAMP signaling pathway (map04024)
- Neuroactive ligand-receptor interaction (map04080)
- Vascular smooth muscle contraction (map04270)
- Renin secretion (map04924)

Diseases
- Waardenburg syndrome (H00759)
- Hirschsprung disease (H00910)

Functional classification
- KEGG Orthology (KO) > Brite Hierarchies > Protein families: signaling and cellular processes > Cytokines and neuropeptides
- Cytokines and neuropeptides > Neuropeptides > GPCR binding

Genes in model organisms
- Homo sapiens (human): EDN3
- Mus musculus (house mouse): Edn3
- Rattus norvegicus (rat): Edn3
- Danio rerio (zebrafish): edn3b, 101884385

References
- Kedzierski RM and Yanagisawa M. Endothelin system: the double-edged sword in health and disease. Annu Rev Pharmacol Toxicol 41:851-76 (2001) doi:10.1146/annurev.pharmtox.41.1.851
